GRPR
Organism: Homo sapiens
Protein name: Gastrin-releasing peptide receptor

Ligands in cell-cell communication lists:
- GRP (Gastrin-releasing peptide): listed by Baccin 2019 (via LIANA), CellChatDB (via LIANA), CellChatDB v2, CellPhoneDB (via LIANA), CellPhoneDB v5, CellTalkDB, Cellinker (via LIANA), ConnectomeDB2025, Guide to Pharmacology (via LIANA), HPMR (via LIANA), ICELLNET v2, LIANA consensus, LRdb, NeuronChatDB, NicheNet v1, NicheNet v2, OmniPath ligrecextra, Pavlicev 2017, Qiao 2014, Ramilowski 2015, connectomeDB2020, iTALK; GPR signalling; secreted signaling; KEGG: hsa04080; Signaling by Gastrin; ligand-receptor; Neuropeptide; secreted ligand; literature supported; stimulation; PMID 7838118, 19463875, 1720612, 10454496, 36724251, 21729729, 17251915
- NMB (Neuromedin-B): listed by Baccin 2019 (via LIANA), CellPhoneDB v5, CellTalkDB, Cellinker (via LIANA), ConnectomeDB2025, Guide to Pharmacology (via LIANA), ICELLNET v2, LIANA consensus, LRdb, NicheNet v1, NicheNet v2, OmniPath ligrecextra, Pavlicev 2017, Ramilowski 2015, connectomeDB2020, iTALK; Signaling by Neuromedin; ligand-receptor; secreted ligand; inferred from the human pair; literature supported; stimulation; PMID 1655761, 10454496, 1720612, 7838118, 21729729, 19463875
- (-)-Morphine: listed by MetaLinksDB; metabolite binding; score 489
- 2-Arachidonyl Glycerol ether: listed by MetaLinksDB; metabolite binding; score 205
- AGT (Angiotensinogen): listed by NicheNet v1; predicted
- ANXA1 (Annexin A1): listed by NicheNet v1; predicted
- APP (Amyloid-beta precursor protein): listed by NicheNet v1; predicted
- AVP (Vasopressin-neurophysin 2-copeptin): listed by NicheNet v1; predicted
- Acetaldehyde: listed by MetaLinksDB; metabolite binding; score 322
- Acetylcholine: listed by MetaLinksDB; metabolite activation; score 921
- Adenosine: listed by MetaLinksDB; metabolite binding; score 237
- Alfentanil: listed by MetaLinksDB; metabolite binding; score 273
- Amitriptyline: listed by MetaLinksDB; metabolite binding; score 286
- Amoxapine: listed by MetaLinksDB; metabolite binding; score 214
- Amphetamine: listed by MetaLinksDB; metabolite binding; score 275
- Anandamide: listed by MetaLinksDB; metabolite binding; score 317
- CCK (Cholecystokinin): listed by NicheNet v1; predicted
- Carvedilol: listed by MetaLinksDB; metabolite binding; score 274
- Chlorpromazine: listed by MetaLinksDB; metabolite binding; score 267
- Ciprofloxacin: listed by MetaLinksDB; metabolite binding; score 282
- Clenbuterol: listed by MetaLinksDB; metabolite binding; score 276
- Cyclohexylamine: listed by MetaLinksDB; metabolite binding; score 307
- D-Mannose: listed by MetaLinksDB; metabolite binding; score 322
- Desipramine: listed by MetaLinksDB; metabolite binding; score 280
- Dopamine: listed by MetaLinksDB; metabolite binding; score 335
- EDN1 (Endothelin-1): listed by NicheNet v1; predicted
- EDN2 (Endothelin-2): listed by NicheNet v1; predicted
- EDN3 (Endothelin-3): listed by NicheNet v1; predicted
- F2 (Prothrombin): listed by NicheNet v1; predicted
- GAST (Gastrin): listed by NicheNet v1; predicted
- GCG (Pro-glucagon): listed by NicheNet v1; predicted
- GHRL (Appetite-regulating hormone): listed by NicheNet v1; predicted
- GNRH1 (Progonadoliberin-1): listed by NicheNet v1; predicted
- Glycine: listed by MetaLinksDB; metabolite binding; score 347
- HCRT (Hypocretin neuropeptide precursor): listed by NicheNet v1; predicted
- Histamine: listed by MetaLinksDB; metabolite binding; score 950; metabolite activation
- KISS1 (Metastasis-suppressor KiSS-1): listed by NicheNet v1; predicted
- KNG1 (Kininogen-1): listed by NicheNet v1; predicted
- NMS (Neuromedin-S): listed by NicheNet v1; predicted
- NMU (Neuromedin-U): listed by NicheNet v1; predicted
- NPFF (Pro-FMRFamide-related neuropeptide FF): listed by NicheNet v1; predicted
- NPS (Neuropeptide S): listed by NicheNet v1; predicted
- NTS (Neurotensin/neuromedin N): listed by NicheNet v1; predicted
- Norepinephrine: listed by MetaLinksDB; metabolite binding; score 922
- Nortriptyline: listed by MetaLinksDB; metabolite binding; score 286
- OXT (Oxytocin-neurophysin 1 proprotein): listed by NicheNet v1; predicted
- Oxymetazoline: listed by MetaLinksDB; metabolite binding; score 270
- PA(16:0/16:0): listed by MetaLinksDB; metabolite binding; score 322
- PE(16:0/16:0): listed by MetaLinksDB; metabolite binding; score 322
- PMCH (Pro-MCH): listed by NicheNet v1; predicted
- PROK1 (Prokineticin-1): listed by NicheNet v1; predicted
- PROK2 (Prokineticin-2): listed by NicheNet v1; predicted
- Palmitic acid: listed by MetaLinksDB; metabolite binding; score 945; metabolite activation
- Polyoxyethylene 40 monostearate: listed by MetaLinksDB; metabolite binding; score 345
- Prazosin: listed by MetaLinksDB; metabolite binding; score 366
- Prostaglandin E1: listed by MetaLinksDB; metabolite binding; score 271
- Prostaglandin E2: listed by MetaLinksDB; metabolite binding; score 928
- QRFP (Orexigenic neuropeptide QRFP): listed by NicheNet v1; predicted
- Retinal: listed by MetaLinksDB; metabolite binding; score 322
- SAA1 (Serum amyloid A-1 protein): listed by NicheNet v1; predicted
- Serotonin: listed by MetaLinksDB; metabolite binding; score 928
- TAC1 (Protachykinin-1): listed by NicheNet v1; predicted
- TAC3 (Tachykinin-3): listed by NicheNet v1; predicted
- TRH (Pro-thyrotropin-releasing hormone): listed by NicheNet v1; predicted
- Tamsulosin: listed by MetaLinksDB; metabolite binding; score 325
- Thioproperazine: listed by MetaLinksDB; metabolite binding; score 275
- Thromboxane A2: listed by MetaLinksDB; metabolite inhibition; score 921
- Thymidine: listed by MetaLinksDB; metabolite binding; score 205
- Trazodone: listed by MetaLinksDB; metabolite binding; score 209
- Trehalose: listed by MetaLinksDB; metabolite binding; score 322
- UTS2 (Urotensin-2): listed by NicheNet v1; predicted
- UTS2B (Urotensin-2B): listed by NicheNet v1; predicted
- Uridine 5'-diphosphate: listed by MetaLinksDB; metabolite binding; score 917
- Valsartan: listed by MetaLinksDB; metabolite binding; score 417; metabolite activation
- XCL1 (Lymphotactin): listed by NicheNet v1; predicted
- XCL2 (Cytokine SCM-1 beta): listed by NicheNet v1; predicted
- beta-Ionone: listed by MetaLinksDB; metabolite binding; score 322